Transcription factor: RREB1 (ras responsive element binding protein 1)
Species: Homo sapiens
Database: HTRIdb
Content: experimentally verified transcription factor binding to human genes, grouped by technique and paper

Chromatin Immunoprecipitation, PMID 17550981 (1):
KLK3
